Pathway: pentose phosphate pathway
Organism: Methanocaldococcus jannaschii (strain ATCC 43067 / DSM 2661 / JAL-1 / JCM 10045 / NBRC 100440) (Methanococcus jannaschii)

Class: Carbohydrate degradation

Sub-pathway: D-glyceraldehyde 3-phosphate and beta-D-fructose 6-phosphate from D-ribose 5-phosphate and D-xylulose 5-phosphate (non-oxidative stage)
Step 2 of 3: Transaldolase, gene tal (MJ0960), UniProt Q58370, EC 2.2.1.2
  D-sedoheptulose 7-phosphate + D-glyceraldehyde 3-phosphate = D-erythrose 4-phosphate + beta-D-fructose 6-phosphate [RHEA:17053]
  Location: Cytoplasm
  Function: Transaldolase involved in the non-oxidative phase in the pentose phosphate pathway. Catalyzes the reversible conversion of sedoheptulose-7-phosphate and D-glyceraldehyde 3-phosphate into erythrose-4-phosphate and beta-D-fructose 6-phosphate. Transaldolase is important for the balance of metabolites in the pentose-phosphate pathway.
  Evidence for the pathway: by sequence model
